Ortholog: small nucleolar RNA SNORA23
KEGG ortholog K26330
Symbol: SNORA23, ACA23

Functional classification:
  KEGG Orthology (KO) > Brite Hierarchies > Protein families: genetic information processing > Ribosome biogenesis
  KEGG Orthology (KO) > Brite Hierarchies > RNA family > Non-coding RNAs
  Ribosome biogenesis > Related small nucleolar RNAs > Box H/ACA snoRNAs > SnoRNAs act as guides for pseudouridynation
  Non-coding RNAs > Small nucleolar RNA

Genes in model organisms:
  Homo sapiens (human): SNORA23
  Mus musculus (house mouse): Snora23
  Rattus norvegicus (rat): Snora23

References:
  Kiss AM et al. Human box H/ACA pseudouridylation guide RNA machinery. Mol Cell Biol 24:5797-807 (2004) doi:10.1128/MCB.24.13.5797-5807.2004
